phenol degradation I (aerobic) (MetaCyc pathway; reactions matched in BKMS-react)

- phenol 2-monooxygenase (NADPH) (EC 1.14.13.7); phenol 2-monooxygenase (FADH2) (EC 1.14.14.20): phenol + NADPH + H+ + O2 = catechol + NADP+ + H2O
   note: natural substrates
   ids: KEGG R00815; MetaCyc PHENOL-2-MONOOXYGENASE-RXN; BRENDA BR40412
Gene names in square brackets are Swiss-Prot proteins with that EC number.